Relations of Homo sapiens KY in Comparative Toxicogenomics Database, through Pathway Commons

KY is affected by 4,4'-sulfonyldiphenol [PMID 31601247]; N(alpha)-methyl-L-tryptophan [PMID 31054353]; aflatoxin B1 [PMID 27153756]; benzo[a]pyrene [PMID 27901495]; doxorubicin [PMID 29803840]; fulvestrant [PMID 31601247]; nickel atom [PMID 24768652]; paracetamol [PMID 26690555].